sphinga-(4E,8Z)-dienine + hexadecanoyl-CoA = N-hexadecanoylsphinga-(4E,8Z)-dienine + CoA + H(+)
Rhea reaction RHEA:65624

Left side:
- sphinga-(4E,8Z)-dienine [sphinga-(4E,8Z)-dienine(1+)]: CHEBI:157606; formula C18H36NO2, charge 1; SMILES CCCCCCCCC/C=C\CC/C=C/[C@@H](O)[C@@H]([NH3+])CO
- hexadecanoyl-CoA [palmitoyl-CoA(4−)]: CHEBI:57379; formula C37H62N7O17P3S, charge -4; SMILES CCCCCCCCCCCCCCCC(=O)SCCNC(=O)CCNC(=O)[C@H](O)C(C)(C)COP(=O)([O-])OP(=O)([O-])OC[C@H]1O[C@@H](n2cnc3c(N)ncnc32)[C@H](O)[C@@H]1OP(=O)([O-])[O-]
Right side:
- N-hexadecanoylsphinga-(4E,8Z)-dienine [(4E,8Z)-N-hexadecanoylsphinga-4,8-dienine]: CHEBI:157624; formula C34H65NO3, charge 0; SMILES CCCCCCCCC/C=C\CC/C=C/[C@@H](O)[C@H](CO)NC(=O)CCCCCCCCCCCCCCC
- CoA [coenzyme A(4−)]: CHEBI:57287; formula C21H32N7O16P3S, charge -4; SMILES CC(C)(COP(=O)([O-])OP(=O)([O-])OC[C@H]1O[C@@H](n2cnc3c(N)ncnc32)[C@H](O)[C@@H]1OP(=O)([O-])[O-])[C@@H](O)C(=O)NCCC(=O)NCCS
- H(+) [hydron]: CHEBI:15378; formula H, charge 1; SMILES [H+]
Reaction SMILES (left to right): CCCCCCCCC/C=C\CC/C=C/[C@@H](O)[C@@H]([NH3+])CO.CCCCCCCCCCCCCCCC(=O)SCCNC(=O)CCNC(=O)[C@H](O)C(C)(C)COP(=O)([O-])OP(=O)([O-])OC[C@H]1O[C@@H](N2C=NC3=C2N=CN=C3N)[C@H](O)[C@@H]1OP(=O)([O-])[O-]>>CCCCCCCCC/C=C\CC/C=C/[C@@H](O)[C@H](CO)NC(=O)CCCCCCCCCCCCCCC.CC(C)(COP(=O)([O-])OP(=O)([O-])OC[C@H]1O[C@@H](N2C=NC3=C2N=CN=C3N)[C@H](O)[C@@H]1OP(=O)([O-])[O-])[C@@H](O)C(=O)NCCC(=O)NCCS.[H+]
Status: approved, chemically balanced.
Specific form of: a sphingoid base + hexadecanoyl-CoA = an N-hexadecanoyl-sphingoid base + CoA + H(+) (RHEA:61472)

Enzymes curated in Swiss-Prot (1 proteins, 1 organisms):
- Arabidopsis thaliana (Mouse-ear cress): LOH2, Ceramide synthase LOH2 (Q9LJK3; physiological direction left-to-right; experimental; PMID:21666002, PMID:21883234, PMID:26635357)

Literature: PMID:26635357
